# [125I]LSD
Type: synthetic organic

Targets:
- 5-HT1F receptor [Htr1f] (agonist; pKd 9.0; mouse; PMID 1328180)
- 5-HT5A receptor [HTR5A] (agonist, full agonist; pKd 9.7; human; PMID 11343685)
- 5-ht5b receptor [Htr5b] (agonist, full agonist; pKd 9.3; mouse; PMID 8450829)
- 5-HT7 receptor [Htr7] (agonist, full agonist; pKd 8.9; rat; PMID 8398139)